Relations of Homo sapiens WAKMAR2 in Comparative Toxicogenomics Database, through Pathway Commons

WAKMAR2 is affected by aristolochic acid A [PMID 33212167]; bisphenol A [PMID 31601247]; silicon dioxide [PMID 34973136]; sodium arsenite [PMID 34032870].